Complex: MBL2-MASP1 lectin-protease complex
Organism: Homo sapiens
Complex Portal accession: CPX-6170
Also called: Mannose-binding lectin 2 complex
Assembly: Heterohexadecamer

Calcium-dependent pattern-recognition receptor and serine protease complex of the lectin pathway (LP) of complement activation. Activates the LP by binding sugar moieties of pathogen-associated molecular patterns (PAMPs) displayed on microbes via the lectin MBL2 subcomplex. Binds preferentially to mannose, fucose and N-acetylglucosamine. Also binds to late, but not early, apoptotic cells, as well as to apoptotic blebs and to necrotic cells facilitating their uptake by macrophages. MASP1 protease is probably activated by cleavage by a MASP1 from a neighbouring MBL2-MASP1 complex and in turn cleaves and activates MASP2 protease in MLB2-MASP2 complex (CPX-6203) and complement precursor C4 (P0C0L4).

Properties: Three identical, collagen-like coiled-coil helices of MBL2 form stable trimers that associate in their N-terminal half to form a stalk and terminate in a C-terminal globular domain. These trimers further oligomerize through their N‐terminal regions. Tetramers of trimers appear to be the most stable configuration but trimers and pentamers of MBL2 trimers also bind MASPs. The collagen‐like triple helix domain provides the interaction site for MASPs. MASP1 protruding from this complex binds and activates MSAP2 protease in MBL2-MASP2 complex (CPX-6203) possibly forming a larger complex. MASP1 is activated by proteolytic cleavage into a heavy and light chain which remain bound to each other within the larger complex. MASP-3 (P48740-2) and MAp44 (P48740-3) are isoforms of MASP1. Although MASP-3 contains a MASP-like catalytic domain and can bind MBL2 it may not be functionally active. Both proteins may act as accessory proteins of this complex.

Gene Ontology: cell surface pattern recognition receptor signaling pathway (GO:0002752); carbohydrate binding (GO:0030246); extrinsic component of external side of plasma membrane (GO:0031232); pattern recognition receptor activity (GO:0038187); positive regulation of opsonization (GO:1903028); serine-type endopeptidase activity (GO:0004252); calcium ion binding (GO:0005509); extracellular space (GO:0005615); proteolysis (GO:0006508); complement activation, lectin pathway (GO:0001867); serine-type endopeptidase complex (GO:1905370)

Components:
1. MBL2 (Mannose-binding protein C, UniProt P11226), 12 copies
2. MASP1 processed chain (Mannan-binding lectin serine protease 1, UniProt P48740-PRO_0000027593), 2 copies
3. MASP1 processed chain (Mannan-binding lectin serine protease 1, UniProt P48740-PRO_0000027594), 2 copies

EC: 3.4.21
PDB structures: 1hup, 4aqb, 3dem, 3gov
Evidence: physical interaction evidence used in manual assertion (ECO:0000353); intact:EBI-16138797
References: PMID 22966085, PMID 22691502, PMID 26489954, PMID 23386610, PMID 7634089, PMID 25579818, PMID 27104295